EC 2.1.1.B3: sialate-8-O-methyltransferase (BRENDA)
Reaction: S-adenosyl-L-methionine + N-acetylneuraminic acid = S-adenosyl-L-homocysteine + N-acetyl-8-O-methyl-neuraminate
Class: Transferases > Transferring one-carbon groups > Methyltransferases
Synonyms: S-adenosyl-L-methionine: sialate-8-O-methyltransferase, sialate-8-O-methyltransferase

Protein in Asterias rubens: studied in [Kelm 1998]
Natural substrates and products in Asterias rubens: S-adenosyl-L-methionine + N-acetylneuraminic acid -> S-adenosyl-L-homocysteine + N-acetyl-8-O-methyl-neuraminate [Kelm 1998]
Substrates and products in Asterias rubens: the enzyme preforms specific methylation of endogenous and exogenous glycoconjugate-bound sialic acids, usage of desialized human erythrocyte membranes as substrates, methylation of resialylated erythrocyte membranes, overview [Kelm 1998]; S-adenosyl-L-methionine + CMP-N-acetylneuraminic acid -> S-adenosyl-L-homocysteine + CMP-N-acetyl-8-O-methyl-neuraminate [Kelm 1998]; S-adenosyl-L-methionine + colominic acid -> ? [Kelm 1998]; S-adenosyl-L-methionine + fetuin -> ? [Kelm 1998]; S-adenosyl-L-methionine + N-acetylneuraminic acid -> S-adenosyl-L-homocysteine + N-acetyl-8-O-methyl-neuraminate (free N-acetylneuraminic acid and oligosaccharide- or glycoprotein-bound substrate, the latter is preferred; product: NMR product identification) [Kelm 1998]; S-adenosyl-L-methionine + N-acetylneuraminyl alpha2,3-lactose -> S-adenosyl-L-homocysteine + N-acetyl-8-O-methyl-neuraminyl alpha2,3-lactose (free N-acetylneuraminyl alpha2,3-lactose and oligosaccharide- or glycoprotein-bound substrate, the latter is preferred) [Kelm 1998]; S-adenosyl-L-methionine + N-acetylneuraminyl alpha2,6-lactose -> S-adenosyl-L-homocysteine + N-acetyl-8-O-methyl-neuraminyl alpha2,6-lactose (free N-acetylneuraminyl alpha2,6-lactose acid and oligosaccharide- or glycoprotein-bound substrate, the latter is preferred) [Kelm 1998]; S-adenosyl-L-methionine + N-glycoloylneuraminic acid -> S-adenosyl-L-homocysteine + N-glycoloyl-8-O-methyl-neuraminate (free N-glycoloylneuraminic acid and oligosaccharide- or glycoprotein-bound substrate, the latter is preferred) [Kelm 1998]
Metals and ions in Asterias rubens: Ca2+ (activates at 2 mM) [Kelm 1998]; Co2+ (activates at 2 mM) [Kelm 1998]; Mg2+ (activates at 2 mM) [Kelm 1998]; Mn2+ (activates at 2 mM) [Kelm 1998]
Inhibitors (-) in Asterias rubens: Cu2+ (complete inhibition at 2 mM) [Kelm 1998]; EDTA (complete inhibition at 1 mM, reversible by Mn2+ or, to a lesser extent, by Co2+ to 90% and 68% of maximal activity, respectively, no protection by Mg2+) [Kelm 1998]; Fe3+ (18% inhibition at 2 mM) [Kelm 1998]; Ni2+ (84% inhibition at 2 mM) [Kelm 1998]; Zn2+ (83% inhibition at 2 mM) [Kelm 1998]
KM in Asterias rubens: 0.0071 mM for S-adenosyl-L-methionine (pH 8.0, 25°C, with N-acetylneuraminyl alpha2,3-lactose) [Kelm 1998]; 0.044 mM for N-acetylneuraminyl alpha2,3-lactose (pH 8.0, 25°C) [Kelm 1998]; 0.299 mM for N-acetylneuraminic acid (pH 8.0, 25°C) [Kelm 1998]
Specific activity in Asterias rubens: 71.6 µmol/min/mg (purified enzyme) [Kelm 1998]
Localisation in Asterias rubens: membrane [Kelm 1998]
Source tissue in Asterias rubens: gonad [Kelm 1998]
Subunits in Asterias rubens: x * 58000 + x * 62000, SDS-PAGE [Kelm 1998]
Molecular weight in Asterias rubens: 58000 Da (x * 58000 + x * 62000, SDS-PAGE) [Kelm 1998]; 62000 Da (x * 58000 + x * 62000, SDS-PAGE) [Kelm 1998]
pH optimum in Asterias rubens: 7.4-8.3 (broad optimum) [Kelm 1998]
Temperature optimum in Asterias rubens: 37 °C [Kelm 1998]
Thermal stability in Asterias rubens: 37 °C (the purified enzyme is quite unstable at 37°C) [Kelm 1998]
Purification in Asterias rubens: native enzyme 22000fold from gonads to homogeneity by detergent-dependent solubilization, ion exchange chromatography, and two cycles of affinity chromatography on an S-adenosyl-L-homocysteine resin [Kelm 1998]
Names used in Asterias rubens: S-adenosyl-L-methionine: sialate-8-O-methyltransferase [Kelm 1998]; sialate-8-O-methyltransferase [Kelm 1998]

References:
[Kelm 1998] Kelm, A.; Shaw, L.; Schauer, R.; Reuter, G. The biosynthesis of 8-O-methylated sialic acids in the starfish Asterias rubens. Isolation and characterisation of S-adenosyl-L-methionine: sialate-8-O-methyltransferase (1998), Eur. J. Biochem., 251, 874-884.